kynureninase
Rhea reaction RHEA:25143

Enzyme classification: EC 3.7.1.3, kynureninase
Equation: 3-hydroxy-L-kynurenine + H2O = 3-hydroxyanthranilate + L-alanine + H(+)
Participants:
- 3-hydroxy-L-kynurenine [3-hydroxy-L-kynurenine zwitterion]: CHEBI:58125; formula C10H12N2O4, charge 0; SMILES Nc1c(O)cccc1C(=O)C[C@H]([NH3+])C(=O)[O-]
- H2O [water]: CHEBI:15377; formula H2O, charge 0; SMILES O
- 3-hydroxyanthranilate: CHEBI:36559; formula C7H6NO3, charge -1; SMILES Nc1c(O)cccc1C(=O)[O-]
- L-alanine [L-alanine zwitterion]: CHEBI:57972; formula C3H7NO2, charge 0; SMILES C[C@H]([NH3+])C(=O)[O-]
- H(+) [hydron]: CHEBI:15378; formula H, charge 1; SMILES [H+]
Reaction SMILES (left to right): NC1=C(O)C=CC=C1C(=O)C[C@H]([NH3+])C(=O)[O-].[H]O[H]>>NC1=C(O)C=CC=C1C(=O)[O-].C[C@H]([NH3+])C(=O)[O-].[H+]
Status: approved, chemically balanced.
Gene Ontology function: GO:0030429 kynureninase activity
Cross-references: MetaCyc 3-HYDROXY-KYNURENINASE-RXN; Reactome R-HSA-71217.4; KEGG R02668

Enzymes curated in Swiss-Prot (83 proteins, 72 organisms):
- Homo sapiens (Human): KYNU, Kynureninase (Q16719; experimental; PMID:11985583, PMID:17300176, PMID:28792876, PMID:8706755, PMID:9180257)
- Pseudomonas fluorescens: kynU, Kynureninase (P83788; experimental; PMID:14756555)
- Rattus norvegicus (Rat): Kynu, Kynureninase (P70712; experimental; PMID:9180257)
- Aspergillus clavatus (strain ATCC 1007 / CBS 513.65 / DSM 816 / NCTC 3887 / NRRL 1 / QM 1276 / 107): bna5-1, Kynureninase 1 (A1C688; by sequence model); bna5-2, Kynureninase 2 (A1CHT0; by sequence model)
- Aspergillus fischeri (strain ATCC 1020 / DSM 3700 / CBS 544.65 / FGSC A1164 / JCM 1740 / NRRL 181 / WB 181) (Neosartorya fischeri): bna5-2, Kynureninase 2 (A1CWY1; by sequence model); bna5-1, Kynureninase 1 (A1DGW4; by sequence model)
- Aspergillus fumigatus (strain ATCC MYA-4609 / CBS 101355 / FGSC A1100 / Af293) (Neosartorya fumigata): bna5-2, Kynureninase 2 (Q4WPN0; by sequence model); bna5-1, Kynureninase 1 (Q4X1D4; by sequence model)
- Aspergillus fumigatus (strain CBS 144.89 / FGSC A1163 / CEA10) (Neosartorya fumigata): bna5-1, Kynureninase 1 (B0XS72; by sequence model); bna5-2, Kynureninase 2 (B0Y6H2; by sequence model)
- Aspergillus nidulans (strain FGSC A4 / ATCC 38163 / CBS 112.46 / NRRL 194 / M139) (Emericella nidulans): bna5-1, Kynureninase 1 (Q5B0H8; by sequence model); bna5-2, Kynureninase 2 (Q5BC73; by sequence model)
- Aspergillus niger (strain ATCC MYA-4892 / CBS 513.88 / FGSC A1513): bna5-2, Kynureninase 2 (A2QJI5; by sequence model); bna5-1, Kynureninase 1 (A2R7T0; by sequence model)
- Aspergillus oryzae (strain ATCC 42149 / RIB 40) (Yellow koji mold): bna5-1, Kynureninase 1 (Q2U038; by sequence model); bna5-2, Kynureninase 2 (Q2UJE8; by sequence model)
- Aspergillus terreus (strain NIH 2624 / FGSC A1156): bna5-1, Kynureninase 1 (Q0CPB0; by sequence model); bna5-2, Kynureninase 2 (Q0CZX6; by sequence model)
- Bacillus anthracis: kynU, Kynureninase (Q81PP8; by sequence model)
- Bacillus cereus (strain ATCC 10987 / NRS 248): kynU, Kynureninase (Q736W3; by sequence model)
- Bacillus cereus (strain ATCC 14579 / DSM 31 / CCUG 7414 / JCM 2152 / NBRC 15305 / NCIMB 9373 / NCTC 2599 / NRRL B-3711): kynU, Kynureninase (Q81CK0; by sequence model)
- Bacillus cereus (strain ZK / E33L): kynU, Kynureninase (Q63AJ0; by sequence model)
- Bacillus cytotoxicus (strain DSM 22905 / CIP 110041 / 391-98 / NVH 391-98): kynU, Kynureninase (A7GPY3; by sequence model)
- Bacillus mycoides (strain KBAB4) (Bacillus weihenstephanensis): kynU, Kynureninase (A9VHP9; by sequence model)
- Bacillus thuringiensis (strain Al Hakam): kynU, Kynureninase (A0REX2; by sequence model)
- Bacillus thuringiensis subsp. konkukian (strain 97-27): kynU, Kynureninase (Q6HHX7; by sequence model)
- Botrytis cinerea (strain B05.10) (Noble rot fungus) (Botryotinia fuckeliana): bna5, Kynureninase (A6RSP5; by sequence model)
- Burkholderia mallei (strain ATCC 23344): kynU, Kynureninase (Q62M98; by sequence model)
- Burkholderia mallei (strain NCTC 10229): kynU, Kynureninase (A2S925; by sequence model)
- Burkholderia mallei (strain NCTC 10247): kynU, Kynureninase (A3MHE2; by sequence model)
- Burkholderia mallei (strain SAVP1): kynU, Kynureninase (A1V194; by sequence model)
- Burkholderia pseudomallei (strain 1106a): kynU, Kynureninase (A3NS56; by sequence model)
- Burkholderia pseudomallei (strain 1710b): kynU, Kynureninase (Q3JVD7; by sequence model)
- Burkholderia pseudomallei (strain 668): kynU, Kynureninase (A3N6H3; by sequence model)
- Burkholderia pseudomallei (strain K96243): kynU, Kynureninase (Q63WP4; by sequence model)
- Caenorhabditis briggsae: kynu-1, Kynureninase (A8XKT0; by sequence model)
- Caenorhabditis elegans: kynu-1, Kynureninase (Q18026; by sequence model)
- Candida albicans (strain SC5314 / ATCC MYA-2876) (Yeast): BNA5, Kynureninase (Q59QC4; by sequence model)
- Chaetomium globosum (strain ATCC 6205 / CBS 148.51 / DSM 1962 / NBRC 6347 / NRRL 1970) (Soil fungus): BNA5-2, Kynureninase 2 (Q2H7G2; by sequence model); BNA5-1, Kynureninase 1 (Q2H9P7; by sequence model)
- Christiangramia forsetii (strain DSM 17595 / CGMCC 1.15422 / KT0803) (Gramella forsetii): kynU, Kynureninase (A0M4Y1; by sequence model)
- Coccidioides immitis (strain RS) (Valley fever fungus): BNA5, Kynureninase (Q1DZA6; by sequence model)
- Cryptococcus deneoformans (strain B-3501A) (Cryptococcus neoformans var. neoformans serotype D): BNA5, Kynureninase (P0CO53; by sequence model)
- Cryptococcus deneoformans (strain JEC21 / ATCC MYA-565) (Cryptococcus neoformans var. neoformans serotype D): BNA5, Kynureninase (P0CO52; by sequence model)
- Debaryomyces hansenii (strain ATCC 36239 / CBS 767 / BCRC 21394 / JCM 1990 / NBRC 0083 / IGC 2968) (Yeast) (Torulaspora hansenii): BNA5, Kynureninase (Q6BI19; by sequence model)
- Deinococcus radiodurans (strain ATCC 13939 / DSM 20539 / JCM 16871 / CCUG 27074 / LMG 4051 / NBRC 15346 / NCIMB 9279 / VKM B-1422 / R1): kynU, Kynureninase (Q9RYH5; by sequence model)
- Dictyostelium discoideum (Social amoeba): kynu, Kynureninase (Q54Q04; by sequence model)
- Eremothecium gossypii (strain ATCC 10895 / CBS 109.51 / FGSC 9923 / NRRL Y-1056) (Yeast) (Ashbya gossypii): BNA5, Kynureninase (Q750P5; by sequence model)
- Exiguobacterium artemiae (strain DSM 17290 / CCUG 55495 / CIP 109462 / JCM 13490 / 255-15) (Exiguobacterium sibiricum): kynU, Kynureninase (B1YHD6; by sequence model)
- Flavobacterium johnsoniae (strain ATCC 17061 / DSM 2064 / JCM 8514 / BCRC 14874 / CCUG 350202 / NBRC 14942 / NCIMB 11054 / UW101) (Cytophaga johnsonae): kynU, Kynureninase (A5FMM4; by sequence model)
- Flavobacterium psychrophilum (strain ATCC 49511 / DSM 21280 / CIP 103535 / JIP02/86): kynU, Kynureninase (A6H1P7; by sequence model)
- Geobacillus thermodenitrificans (strain NG80-2): kynU, Kynureninase (A4IT57; by sequence model)
- Koribacter versatilis (strain Ellin345): kynU, Kynureninase (Q1ITW5; by sequence model)
- Lodderomyces elongisporus (strain ATCC 11503 / CBS 2605 / JCM 1781 / NBRC 1676 / NRRL YB-4239) (Yeast) (Saccharomyces elongisporus): BNA5, Kynureninase (A5DTF4; by sequence model)
- Meyerozyma guilliermondii (strain ATCC 6260 / CBS 566 / DSM 6381 / JCM 1539 / NBRC 10279 / NRRL Y-324) (Yeast) (Candida guilliermondii): BNA5, Kynureninase (A5DM91; by sequence model)
- Monosiga brevicollis (Choanoflagellate): kynu, Kynureninase (A9V3C0; by sequence model)
- Mus musculus (Mouse): Kynu, Kynureninase (Q9CXF0; by sequence model)
- Myxococcus xanthus (strain DK1622): kynU, Kynureninase (Q1DDU5; by sequence model)
- Nematostella vectensis (Starlet sea anemone): kynu, Kynureninase (A7SCH8; by sequence model)
- Neurospora crassa (strain ATCC 24698 / 74-OR23-1A / CBS 708.71 / DSM 1257 / FGSC 987): kyn-2, Kynureninase 2 (Q7RXY2; by sequence model); kyn-1, Kynureninase 1 (Q7S332; by sequence model)
- Parastagonospora nodorum (strain SN15 / ATCC MYA-4574 / FGSC 10173) (Glume blotch fungus) (Phaeosphaeria nodorum): BNA5-1, Kynureninase 1 (Q0UIN2; by sequence model); BNA5-2, Kynureninase 2 (Q0UZK0; by sequence model)
- Pyricularia oryzae (strain 70-15 / ATCC MYA-4617 / FGSC 8958) (Rice blast fungus) (Magnaporthe oryzae): BNA5, Kynureninase (A4UBV5; by sequence model)
- Saccharomyces cerevisiae (strain ATCC 204508 / S288c) (Baker's yeast): BNA5, Kynureninase (Q05979; by sequence model)
- Salinispora tropica (strain ATCC BAA-916 / DSM 44818 / JCM 13857 / NBRC 105044 / CNB-440): kynU, Kynureninase (A4XAL2; by sequence model)
- Scheffersomyces stipitis (strain ATCC 58785 / CBS 6054 / NBRC 10063 / NRRL Y-11545) (Yeast) (Pichia stipitis): BNA5, Kynureninase (A3LQD7; by sequence model)
- Schistosoma japonicum (Blood fluke): SJCHGC00887, Kynureninase (Q5DGJ1; by sequence model)
- Sclerotinia sclerotiorum (strain ATCC 18683 / 1980 / Ss-1) (White mold) (Whetzelinia sclerotiorum): bna5, Kynureninase (A7ESB8; by sequence model)
- Shewanella woodyi (strain ATCC 51908 / MS32): kynU, Kynureninase (B1KJM4; by sequence model)
- Shouchella clausii (strain KSM-K16) (Alkalihalobacillus clausii): kynU, Kynureninase (Q5WKB5; by sequence model)
- Stenotrophomonas maltophilia (strain K279a): kynU, Kynureninase (B2FL97; by sequence model)
- Vanderwaltozyma polyspora (strain ATCC 22028 / DSM 70294 / BCRC 21397 / CBS 2163 / NBRC 10782 / NRRL Y-8283 / UCD 57-17) (Kluyveromyces polysporus): BNA5, Kynureninase (A7TR79; by sequence model)
- Xanthomonas campestris pv. campestris (strain 8004): kynU, Kynureninase (Q4UT93; by sequence model)
- Xanthomonas campestris pv. campestris (strain ATCC 33913 / DSM 3586 / NCPPB 528 / LMG 568 / P 25): kynU, Kynureninase (Q8PAD2; by sequence model)
- Xanthomonas campestris pv. campestris (strain B100): kynU, Kynureninase (B0RUZ9; by sequence model)
- Xanthomonas citri pv. citri (strain 306): kynU, Kynureninase (Q8PM33; by sequence model)
- Xanthomonas euvesicatoria pv. vesicatoria (strain 85-10) (Xanthomonas campestris pv. vesicatoria): kynU, Kynureninase (Q3BV40; by sequence model)
- Xanthomonas oryzae pv. oryzae (strain KACC10331 / KXO85): kynU, Kynureninase (Q5H039; by sequence model)
- Xanthomonas oryzae pv. oryzae (strain MAFF 311018): kynU, Kynureninase (Q2P317; by sequence model)
- Xanthomonas oryzae pv. oryzae (strain PXO99A): kynU, Kynureninase (B2SIT8; by sequence model)
- Yarrowia lipolytica (strain CLIB 122 / E 150) (Yeast) (Candida lipolytica): BNA5, Kynureninase (Q6CDM0; by sequence model)

Literature: PMID:17300176
